Ortholog: regulatory peptide CiaX
KEGG ortholog K15860
Symbol: ciaX

## Pathways
- Metabolic pathways (map01100)
- Biosynthesis of secondary metabolites (map01110)
- Microbial metabolism in diverse environments (map01120)
- Two-component system (map02020)

## References
- Wu C et al. Regulation of ciaXRH operon expression and identification of the CiaR regulon in Streptococcus mutans. J Bacteriol 192:4669-79 (2010) doi:10.1128/JB.00556-10
- He X et al. The cia operon of Streptococcus mutans encodes a unique component required for calcium-mediated autoregulation. Mol Microbiol 70:112-26 (2008) doi:10.1111/j.1365-2958.2008.06390.x
